dicumyl peroxide
Rattus norvegicus, Comparative Toxicogenomics Database, MeSH C037517

Dicumyl peroxide results in increased expression of mRNA:
- Cyp2b1 (PMID 36356836)

Effects on cell and tissue processes:
- dicumyl peroxide results in decreased gap junction channel activity, in Liver, Epithelial Cells, Cell Line (PMID 26023933)
- Resveratrol inhibits the reaction [dicumyl peroxide results in decreased gap junction channel activity], in Liver, Epithelial Cells, Cell Line (PMID 26023933)
- tricyclodecane-9-yl-xanthogenate inhibits the reaction [dicumyl peroxide results in decreased gap junction channel activity], in Liver, Epithelial Cells, Cell Line (PMID 26023933)
